PI3 kinase pathway

Organism: multiple species (generic pathway)
Source: PANTHER Pathway P00048

Phosphoinositide 3-kinase (PI3K) catalyzes the production of phosphatidylinositol-3,4,5-trisphosphate, which is involved in several crucial biological processes, including cell survival, regulation of gene expression and cell metabolism, and cytoskeletal rearrangements. The PI3K pathway is also implicated in several human diseases, including diabetes and cancer.
Medline=12040186
Medline=12062096
Medline=12646949
Medline=12829733
Medline=12871670
PMID: 12040186
PMID: 12062096
PMID: 12646949
PMID: 12829733
PMID: 12871670

Steps (the source gives no order; links and order are inferred where one step's product is used by another):

Reaction 1: Heterodimer association
Inputs: Int Tyr Kin [cytoplasm] + ITK ligand
Outputs: Complex (ITK ligand/Int Tyr Kin) [cytoplasm]
Where:
  Complex (ITK ligand/Int Tyr Kin) = complex of ITK ligand, Int Tyr Kin
Leads to: step 5, step 6

Reaction 2: Heterodimer association
Inputs: JAK receptor [cytoplasm] + JAK Ligand
Outputs: Complex (JAK Ligand/JAK receptor) [cytoplasm]
Where:
  Complex (JAK Ligand/JAK receptor) = complex of JAK Ligand, JAK receptor
Leads to: step 3

Reaction 3: State transition
Inputs: Complex (JAK Ligand/JAK receptor) + ATP
Outputs: ADP + Complex (JAK Ligand/JAK receptor) {active}
Compartment: cytoplasm
Catalyst: JAK
Where:
  Complex (JAK Ligand/JAK receptor) {active} = complex of JAK receptor, JAK Ligand
  JAK: family of Homo sapiens JAK2; Bos taurus JAK2; Macaca mulatta JAK2; Monodelphis domestica JAK2; Mus musculus Jak2; Pan troglodytes JAK2; Rattus norvegicus Jak2
Leads to: step 11, step 27

Reaction 4: Heterodimer association
Inputs: Int Tyr Kin [cytoplasm] + ITK ligand
Outputs: Complex (ITK ligand/Int Tyr Kin) [cytoplasm]
Leads to: step 5, step 6

Reaction 5: State transition
Inputs: Complex (ITK ligand/Int Tyr Kin) + ATP
Outputs: ADP + Complex (ITK ligand/Int Tyr Kin) {active}
Compartment: cytoplasm
Where:
  Complex (ITK ligand/Int Tyr Kin) {active} = complex of Int Tyr Kin, ITK ligand
Leads to: step 7, step 25

Reaction 6: State transition
Inputs: Complex (ITK ligand/Int Tyr Kin) + ATP
Outputs: ADP + Complex (ITK ligand/Int Tyr Kin) {active}
Compartment: cytoplasm
Leads to: step 7, step 25

Reaction 7: Heterodimer association
Inputs: Complex (ITK ligand/Int Tyr Kin) {active} + Grb2
Outputs: Complex (ITK ligand/Int Tyr Kin/ Grb2)
Compartment: cytoplasm
Where:
  Grb2: family of Caenorhabditis briggsae A0AAE9FGQ9; Caenorhabditis elegans sem-5; Danio rerio grb2b, grb2a
  Complex (ITK ligand/Int Tyr Kin/ Grb2) = complex of ITK ligand, Int Tyr Kin, Grb2
Leads to: step 8

Reaction 8: State transition
Inputs: SOS
Outputs: SOS {active}
Compartment: cytoplasm
Catalyst: Complex (ITK ligand/Int Tyr Kin/ Grb2)
Where:
  SOS: family of Homo sapiens SOS1, SOS2; Bos taurus SOS1; Canis lupus familiaris SOS2, SOS1; Macaca mulatta SOS2; Monodelphis domestica SOS2, A0A5F8GMH3; Mus musculus Sos1, Sos2; Ornithorhynchus anatinus SOS2, SOS1; Pan troglodytes SOS1, SOS2; Rattus norvegicus Sos2, Sos1
Leads to: step 13, step 14

Reaction 9: Heterodimer association
Inputs: JAK receptor [cytoplasm] + JAK Ligand
Outputs: Complex (JAK receptor/JAK Ligand) [cytoplasm]
Where:
  Complex (JAK receptor/JAK Ligand) = complex of JAK receptor, JAK Ligand
Leads to: step 10

Reaction 10: State transition
Inputs: Complex (JAK receptor/JAK Ligand) + ATP
Outputs: ADP + Complex (JAK Ligand/JAK receptor) {active}
Compartment: cytoplasm
Catalyst: JAK
Leads to: step 11, step 27

Reaction 11: Heterodimer association
Inputs: Complex (JAK Ligand/JAK receptor) {active} + Grb2
Outputs: Complex (JAK Ligand/JAK receptor/ Grb2)
Compartment: cytoplasm
Where:
  Complex (JAK Ligand/JAK receptor/ Grb2) = complex of JAK receptor, JAK Ligand, Grb2
Leads to: step 12

Reaction 12: State transition
Inputs: SOS
Outputs: SOS {active}
Compartment: cytoplasm
Catalyst: Complex (JAK Ligand/JAK receptor/ Grb2)
Leads to: step 13, step 14

Reaction 13: State transition
Inputs: Complex (Ras/GDP) + GTP
Outputs: Complex (Ras/GTP) {active} + GDP
Compartment: cytoplasm
Catalyst: SOS {active}
Where:
  Complex (Ras/GDP) = complex of GDP, Ras
  Ras: family of Homo sapiens NRAS; Bos taurus NRAS; Caenorhabditis briggsae A0AAE9AFB2; Caenorhabditis elegans let-60; Candida albicans SC5314 RAS1; Danio rerio kras, hrasa, hrasb, nras; Dictyostelium discoideum rasD; Dictyostelium purpureum rasD; Gallus gallus NRAS; Monodelphis domestica NRAS; Mus musculus Nras; Neurospora crassa OR74A ras-1; Pan troglodytes NRAS; Rattus norvegicus Nras; Saccharomyces cerevisiae S288C RAS1, RAS2; Schizosaccharomyces pombe 972h- ras1
  Complex (Ras/GTP) {active} = complex of GTP, Ras
Leads to: step 15, step 16

Reaction 14: State transition
Inputs: Complex (GDP/Ras) + GTP
Outputs: Complex (Ras/GTP) {active} + GDP
Compartment: cytoplasm
Catalyst: SOS {active}
Where:
  Complex (GDP/Ras) = complex of GDP, Ras
Leads to: step 15, step 16

Reaction 15: State transition
Inputs: p110
Outputs: P110ACT {active}
Compartment: cytoplasm
Catalyst: Complex (Ras/GTP) {active}
Where:
  p110: family of Homo sapiens PIK3CA, PIK3CB; Bos taurus PIK3CB, PIK3CA; Canis lupus familiaris PIK3CA, PIK3CB; Drosophila melanogaster Pi3K92E; Gallus gallus PIK3CA; Macaca mulatta PIK3CB, PIK3CA; Monodelphis domestica PIK3CA, A0A5F8GWH0; Mus musculus Pik3ca, Pik3cb; Ornithorhynchus anatinus PIK3CA, PIK3CB; Pan troglodytes PIK3CA, PIK3CB; Rattus norvegicus Pik3ca, Pik3cb; Xenopus tropicalis pik3ca
  P110ACT: family of Homo sapiens PDPK1, PIK3CA, PIK3CB; Bos taurus PIK3CB, PIK3CA; Caenorhabditis elegans pdk-1; Canis lupus familiaris PIK3CA, PIK3CB; Drosophila melanogaster Pi3K92E; Gallus gallus PIK3CA, PDPK1; Macaca mulatta PIK3CB, PIK3CA; Monodelphis domestica PIK3CA, A0A5F8GWH0; Mus musculus Pik3ca, Pdpk1, Pik3cb; Ornithorhynchus anatinus PIK3CB, PIK3CA; Pan troglodytes PDPK1, PIK3CA, PIK3CB; Rattus norvegicus Pik3cb, Pik3ca, Pdpk1; Xenopus tropicalis pik3ca
Leads to: step 28, step 30

Reaction 16: State transition
Inputs: p110
Outputs: P110ACT {active}
Compartment: cytoplasm
Catalyst: Complex (Ras/GTP) {active}
Leads to: step 28, step 30

Reaction 17: Heterodimer association
Inputs: IR [cytoplasm] + IR ligand
Outputs: Complex (IR ligand/IR) [cytoplasm]
Where:
  IR: family of Homo sapiens INSR; Bos taurus INSR; Caenorhabditis elegans daf-2; Canis lupus familiaris INSR; Drosophila melanogaster InR; Mus musculus Insr; Pan troglodytes INSR; Rattus norvegicus Insr
  Complex (IR ligand/IR) = complex of IR ligand, IR
Leads to: step 18

Reaction 18: Heterodimer association
Inputs: IRS + Complex (IR ligand/IR)
Outputs: Complex (IR ligand/IR/ IRS)
Compartment: cytoplasm
Where:
  IRS: family of Homo sapiens IRS1; Bos taurus IRS1; Drosophila melanogaster chico; Macaca mulatta IRS1; Mus musculus Irs1; Pan troglodytes IRS1; Rattus norvegicus Irs1
  Complex (IR ligand/IR/ IRS) = complex of IRS, IR, IR ligand
Leads to: step 26

Reaction 19: Heterodimer association
Inputs: Complex (GPCR/Galpha/ Gbetagamma) [cytoplasm] + GPCR ligand
Outputs: Complex (GPCR ligand/GPCR/ Galpha/Gbetagamma) [cytoplasm]
Where:
  Complex (GPCR/Galpha/ Gbetagamma) = complex of GPCR, Gbetagamma, Galpha
  GPCR: family of Homo sapiens PTGER1; Mus musculus Ptger1, Ptger3; Rattus norvegicus Ptger3, Ptger1
  Gbetagamma: family of Homo sapiens GNB4, GNB5, GNB3, GNB2, GNB1, GNGT2, GNGT1; Anopheles gambiae 1276580, AGAP005911, AGAP005912; Arabidopsis thaliana GB1; Aspergillus nidulans FGSC A4 sfaD; Bos taurus GNGT2, GNB4, GNB2, GNGT1, GNB3, GNB1; Branchiostoma floridae LOC118430472; Caenorhabditis elegans gpb-1, gpb-2; Canis lupus familiaris GNB4, GNGT1, GNB1; Cryptococcus deneoformans JEC21 CND03830; Danio rerio gnb5a, gnb4a, gnb1b, gnb1a; Dictyostelium discoideum gpbA; Dictyostelium purpureum DICPUDRAFT_93216; Drosophila melanogaster Gbeta5, Gbeta76C, Gbeta13F; Gallus gallus GNB4; Ixodes scapularis Gbeta13F; Macaca mulatta GNB1, GNB3, GNB5, GNB4; Monodelphis domestica GNB4, GNB3, GNB1; Mus musculus Gnb3, Gnb2, Gnb1, Gnb5, Gnb4, Gngt2, Gngt1; Neurospora crassa OR74A gnb-1; Ornithorhynchus anatinus GNB1, GNB4; Pan troglodytes GNB3, GNB4, GNB5, GNGT1, GNB2; Rattus norvegicus Gnb1, Gnb3, Gnb2, Gngt1; Schizosaccharomyces pombe 972h- git5; Sclerotinia sclerotiorum 1980 UF-70 SS1G_03482
  Galpha: family of Homo sapiens GNAI2, GNAI1, GNA11, GNAT2, GNAQ, GNA14, GNAI3; Bos taurus GNA11, GNA14, GNAI1, GNAT2, GNAQ; Branchiostoma floridae LOC118415195; Caenorhabditis elegans egl-30; Canis lupus familiaris GNAI2, GNAT2; Ciona intestinalis gi1; Danio rerio gnaia, gnai1, gnai2b, gna11b, gnaq, gnai3; Drosophila melanogaster Galphai; Gallus gallus RCJMB04_23b22, GNAI1; Macaca mulatta GNAI2, GNA14, GNAT2, GNA11, GNAI3; Monodelphis domestica GNAI1, LOC100011567, LOC100011605, GNA11, F6W0P2; Mus musculus Gnai3, Gnaq, Gnai2, Gnat2, Gna11, Gna14, Gnai1; Pan troglodytes GNAI3, GNAQ, GNA14, GNAI2, GNAT2; Rattus norvegicus Gnai2, Gnat2, Gna14, Gnai3, Gna11; Xenopus tropicalis gnai3
  Complex (GPCR ligand/GPCR/ Galpha/Gbetagamma) = complex of GPCR, Galpha, GPCR ligand, Gbetagamma
Leads to: step 20

Reaction 20: Dissociation
Inputs: Complex (GPCR ligand/GPCR/ Galpha/Gbetagamma)
Outputs: Complex (GPCR ligand/GPCR/ Galpha) + Gbetagamma
Compartment: cytoplasm
Where:
  Complex (GPCR ligand/GPCR/ Galpha) = complex of GPCR, GPCR ligand, Galpha
Leads to: step 21

Reaction 21: Heterodimer association
Inputs: p101 + Gbetagamma
Outputs: Complex (Gbetagamma/p101) {active}
Compartment: cytoplasm
Where:
  p101: family of Homo sapiens PIK3R5; Canis lupus familiaris PIK3R5; Macaca mulatta PIK3R5; Pan troglodytes PIK3R5
  Complex (Gbetagamma/p101) {active} = complex of Gbetagamma, p101
Leads to: step 28

Reaction 22: Heterodimer association
Inputs: p85 + p110
Outputs: Complex (p85/p110)
Compartment: cytoplasm
Where:
  p85: family of Homo sapiens PIK3R1, PIK3R2, PIK3R3; Bos taurus PIK3R1, PIK3R2, PIK3R3; Canis lupus familiaris PIK3R1, LOC100856339, PIK3R2; Gallus gallus PIK3R1; Macaca mulatta PIK3R2, PIK3R1; Monodelphis domestica PIK3R1; Mus musculus Pik3r2, Pik3r1; Pan troglodytes PIK3R2, PIK3R1, PIK3R3; Rattus norvegicus Pik3r2
  Complex (p85/p110) = complex of p85, p110
Leads to: step 25, step 26, step 27

Reaction 23: Heterodimer association
Inputs: p85 + p110
Outputs: Complex (p85/p110)
Compartment: cytoplasm
Leads to: step 25, step 26, step 27

Reaction 24: Heterodimer association
Inputs: p85 + p110
Outputs: Complex (p85/p110)
Compartment: cytoplasm
Leads to: step 25, step 26, step 27

Reaction 25: Heterodimer association
Inputs: Complex (p85/p110) + Complex (ITK ligand/Int Tyr Kin) {active}
Outputs: Complex (ITK ligand/Int Tyr Kin/ p85/p110)
Compartment: cytoplasm
Where:
  Complex (ITK ligand/Int Tyr Kin/ p85/p110) = complex of p85, Int Tyr Kin, ITK ligand, p110
Leads to: step 30

Reaction 26: Heterodimer association
Inputs: Complex (IR ligand/IR/ IRS) + Complex (p85/p110)
Outputs: Complex (IR ligand/IR/ IRS/p85/ p110) {active}
Compartment: cytoplasm
Where:
  Complex (IR ligand/IR/ IRS/p85/ p110) {active} = complex of p110, IR ligand, IRS, IR, p85
Leads to: step 30

Reaction 27: Heterodimer association
Inputs: Complex (p85/p110) + Complex (JAK Ligand/JAK receptor) {active}
Outputs: Complex (JAK Ligand/JAK receptor/ p85/p110)
Compartment: cytoplasm
Where:
  Complex (JAK Ligand/JAK receptor/ p85/p110) = complex of JAK Ligand, p110, p85, JAK receptor
Leads to: step 28

Reaction 28: State transition
Inputs: PI(4,5)P2 + ATP
Outputs: PI(3,4,5)P3 + ADP
Compartment: cytoplasm
Catalyst: P110ACT {active} | Complex (JAK Ligand/JAK receptor/ p85/p110) | Complex (Gbetagamma/p101) {active}
Leads to: step 35, step 29, step 43, step 32, step 31, step 44

Reaction 29: State transition
Inputs: PI(3,4,5)P3
Outputs: Pi + PI(4,5)P2
Compartment: cytoplasm
Catalyst: PTEN
Where:
  PTEN: family of Homo sapiens PTEN; Caenorhabditis elegans daf-18; Canis lupus familiaris PTEN; Dictyostelium discoideum pteN; Drosophila melanogaster Pten; Gallus gallus PTEN; Macaca mulatta PTEN; Mus musculus Pten; Pan troglodytes PTEN; Rattus norvegicus Pten; Xenopus tropicalis pten
Leads to: step 28, step 30

Reaction 30: State transition
Inputs: PI(4,5)P2 + ATP
Outputs: PI(3,4,5)P3 + ADP
Compartment: cytoplasm
Catalyst: Complex (ITK ligand/Int Tyr Kin/ p85/p110) | Complex (IR ligand/IR/ IRS/p85/ p110) {active} | P110ACT {active}
Leads to: step 35, step 29, step 43, step 32, step 31, step 44

Reaction 31: State transition
Inputs: PI(3,4,5)P3
Outputs: Pi + PI(4,5)P2
Compartment: cytoplasm
Catalyst: PTEN
Leads to: step 28, step 30

Reaction 32: Heterodimer association
Inputs: PI(3,4,5)P3 + PDK1
Outputs: Complex (PI(3,4,5)P3/PDK1)
Compartment: cytoplasm
Where:
  PDK1: family of Homo sapiens PDPK1; Caenorhabditis elegans pdk-1; Gallus gallus PDPK1; Mus musculus Pdpk1; Pan troglodytes PDPK1; Rattus norvegicus Pdpk1
  Complex (PI(3,4,5)P3/PDK1) = complex of PDK1, PI(3,4,5)P3
Leads to: step 33

Reaction 33: State transition
Inputs: Complex (PI(3,4,5)P3/PDK1)
Outputs: Complex (PI(3,4,5)P3/PDK1 ACT)
Compartment: cytoplasm
Where:
  Complex (PI(3,4,5)P3/PDK1 ACT) = complex of PI(3,4,5)P3, PDK1 ACT
  PDK1 ACT: family of Homo sapiens PDPK1; Caenorhabditis elegans pdk-1; Gallus gallus PDPK1; Mus musculus Pdpk1; Pan troglodytes PDPK1; Rattus norvegicus Pdpk1
Leads to: step 36, step 34

Reaction 34: State transition
Inputs: ATP + S6K
Outputs: ADP + S6K
Compartment: cytoplasm
Catalyst: Complex (PI(3,4,5)P3/PDK1 ACT)
Where:
  S6K: family of Homo sapiens RPS6KB2, RPS6KB1; Bos taurus RPS6KB1, RPS6KB2; Canis lupus familiaris RPS6KB2, RPS6KB1; Gallus gallus RPS6KB1; Macaca mulatta RPS6KB1, RPS6KB2; Monodelphis domestica F7BTW0; Mus musculus Rps6kb1, Rps6kb2; Ornithorhynchus anatinus RPS6KB1; Pan troglodytes RPS6KB2, RPS6KB1; Rattus norvegicus Rps6kb2, Rps6kb1

Reaction 35: Heterodimer association
Inputs: PI(3,4,5)P3 + PKB
Outputs: Complex (PI(3,4,5)P3/PKB)
Compartment: cytoplasm
Where:
  PKB: family of Homo sapiens AKT1, AKT2, AKT3; Bos taurus AKT1, AKT3, AKT2; Caenorhabditis elegans akt-1; Canis lupus familiaris AKT3; Danio rerio akt3b, akt2; Gallus gallus AKT1; Macaca mulatta AKT1, AKT3; Monodelphis domestica AKT1, AKT3; Mus musculus Akt2, Akt1, Akt3; Pan troglodytes AKT3; Rattus norvegicus Akt1, Akt2
  Complex (PI(3,4,5)P3/PKB) = complex of PI(3,4,5)P3, PKB
Leads to: step 36

Reaction 36: State transition
Inputs: Complex (PI(3,4,5)P3/PKB) + ATP
Outputs: ADP + Complex (PI(3,4,5)P3/PKB)
Compartment: cytoplasm
Catalyst: Complex (PI(3,4,5)P3/PDK1 ACT)
Leads to: step 39, step 40, step 41, step 37, step 42

Reaction 37: State transition
Inputs: FOXO {active} + ATP
Outputs: ADP + FOXO
Compartment: cytoplasm
Catalyst: Complex (PI(3,4,5)P3/PKB)
Where:
  FOXO: family of Homo sapiens FOXO1, FOXO4, FOXO3; Bos taurus FOXO3; Canis lupus familiaris FOXO4, FOXO1; Macaca mulatta FOXO1, FOXO3; Mus musculus Foxo4, Foxo3, Foxo1; Pan troglodytes FOXO1, FOXO4, FOXO3; Rattus norvegicus Foxo1, Foxo3, Foxo4
Leads to: step 38

Reaction 38: Heterodimer association
Inputs: 14-3-3 + FOXO
Outputs: Complex (FOXO/14-3-3)
Compartment: cytoplasm
Where:
  14-3-3: family of Homo sapiens YWHAZ; Anopheles gambiae 1269582; Bos taurus YWHAZ; Caenorhabditis briggsae A0AAE8ZT94; Caenorhabditis elegans ftt-2; Drosophila melanogaster 14-3-3zeta; Gallus gallus YWHAZ; Macaca mulatta YWHAZ; Monodelphis domestica LOC130456421, F7FRT9; Mus musculus Ywhaz; Ornithorhynchus anatinus YWHAZ; Rattus norvegicus Ywhaz; Xenopus tropicalis ywhaz
  Complex (FOXO/14-3-3) = complex of 14-3-3, FOXO

Reaction 39: State transition
Inputs: NOS + ATP
Outputs: NOS + ADP
Compartment: cytoplasm
Catalyst: Complex (PI(3,4,5)P3/PKB)
Where:
  NOS: family of Homo sapiens NOS3; Bos taurus NOS3; Canis lupus familiaris NOS2, NOS3; Macaca mulatta NOS3; Monodelphis domestica NOS3; Mus musculus Nos2, Nos3; Pan troglodytes NOS3; Rattus norvegicus Nos2, Nos3

Reaction 40: State transition
Inputs: Caspase-9 + ATP
Outputs: Caspase-9 + ADP
Compartment: cytoplasm
Catalyst: Complex (PI(3,4,5)P3/PKB)
Where:
  Caspase-9: family of Homo sapiens CASP9; Macaca mulatta CASP9; Mus musculus Casp9; Pan troglodytes CASP9; Rattus norvegicus Casp9

Reaction 41: State transition
Inputs: Bad + ATP
Outputs: Bad + ADP
Compartment: cytoplasm
Catalyst: Complex (PI(3,4,5)P3/PKB)

Reaction 42: State transition
Inputs: GSK3 + ATP
Outputs: GSK3 + ADP
Compartment: cytoplasm
Catalyst: Complex (PI(3,4,5)P3/PKB)
Where:
  GSK3: family of Homo sapiens GSK3B; Danio rerio gsk3bb, gsk3ba; Gallus gallus GSK3A; Macaca mulatta GSK3B; Monodelphis domestica GSK3B; Mus musculus Gsk3b; Rattus norvegicus Gsk3b; Strongylocentrotus purpuratus LOC764638

Reaction 43: State transition
Inputs: PI(3,4,5)P3
Outputs: PI(3,4)P2 + Pi
Compartment: cytoplasm
Catalyst: SHIP
Where:
  SHIP: family of Homo sapiens INPP5A, INPPL1; Bos taurus INPPL1, INPP5A; Caenorhabditis elegans ipp-5; Canis lupus familiaris INPPL1; Drosophila melanogaster 5PtaseI; Gallus gallus INPP5A; Macaca mulatta INPPL1; Mus musculus Inppl1, Inpp5a; Pan troglodytes INPP5A; Rattus norvegicus Inpp5a, Inppl1

Reaction 44: State transition
Inputs: PI(3,4,5)P3
Outputs: PI(3,4)P2 + Pi
Compartment: cytoplasm
Catalyst: SHIP

Reaction 45: Transport
Inputs: FOXO {active} [cytoplasm]
Outputs: FOXO {active} [nucleus]
Leads to: step 46, step 47, step 48, step 49

Reaction 46: Transcription
Product: GADD45 (RNA)
Template: GADD45 (DNA)
Compartment: nucleus
Activated by: FOXO {active}
Where:
  GADD45 (DNA): genes of PANTHER subfamilies PTHR10411:SF3

Reaction 47: Transcription
Product: scl-1 (RNA)
Template: scl-1 (DNA)
Compartment: nucleus
Activated by: FOXO {active}
Where:
  scl-1 (DNA): any of SCP domain-containing protein

Reaction 48: Transcription
Product: Cycline d (RNA)
Template: Cyclin d (DNA)
Compartment: nucleus
Negative regulators: FOXO {active}
Where:
  Cyclin d (DNA): genes of PANTHER subfamilies PTHR10177:SF66, PTHR10177:SF67

Reaction 49: Transcription
Product: IGFBP1 (RNA)
Template: IGFBP1 (DNA)
Compartment: nucleus
Activated by: FOXO {active}
Where:
  IGFBP1 (DNA): genes of PANTHER subfamilies PTHR11551:SF6

Participating genes (43): AKT1, AKT2, AKT3, CASP9, FOXO1, FOXO3, FOXO4, GNA11, GNA14, GNAI1, GNAI2, GNAI3, GNAQ, GNAT2, GNB1, GNB2, GNB3, GNB4, GNB5, GNGT1, GNGT2, GSK3B, INPP5A, INPPL1, INSR, IRS1, JAK2, NOS3, NRAS, PDPK1, PIK3CA, PIK3CB, PIK3R1, PIK3R2, PIK3R3, PIK3R5, PTEN, PTGER1, RPS6KB1, RPS6KB2, SOS1, SOS2, YWHAZ